LysW-L-ornithine (cpd37020) in ModelSEED biochemistry

formula C10H18N3O5R, charge 0; SMILES *[NH2+][C@@H](CCC(=O)N[C@@H](CCC[NH3+])C(=O)[O-])C(=O)[O-]

Synonyms: C-terminal-gamma-(L-ornithyl)-L-glutamyl residue; an [amino-group carrier protein]-C-terminal-gamma-(L-ornithyl)-L-glutamate

MetaCyc LysW-L-ornithine; ChEBI 136763

Consumed in:
- 2-Oxoglutarate + LysW-L-ornithine <=> L-Glutamate + LysW-L-glutamate-5-semialdehyde (rxn43092)
- H2O + LysW-L-ornithine <=> Ornithine + alpha-Aminoadipate carrier protein LysW (rxn47731)